Mef2d: innate immunity interactions
Curated in InnateDB. Organism: Mus musculus.

Complex of 291 interactors (physical association; G3bp1 rna, Mug1 rna, Sepsecs rna, Kif24 rna, Rtn3 rna, Tmem210 rna, Bpifb5 rna, Bcas1 rna, Mamld1 rna, 4933411K16Rik rna, Mfge8 rna, Tead3 rna, Cope rna, P4htm rna, Dnttip1 rna, Rab11fip2 rna, Dnajc10 rna, Src rna, Fbxo28 rna, Fstl4 rna, Mrpl15 rna, Zc3h10 rna, Mob3b rna, Mt4 rna, Bdkrb1 rna, Hmox1 rna, 6030452D12Rik rna, Ubr3 rna, Ikbke rna, Ctnna1 rna, Dcaf7 rna, Kndc1 rna, Camk1g rna, Dcaf5 rna, Hira rna, Ranbp2 rna, Kpnb1 rna, Mink1 rna, BC025446 rna, 1700019G17Rik rna, Ddx17 rna, Taar9 rna, Pgf rna, Mapk8ip2 rna, Rps2 rna, Slc25a4 rna, Chid1 rna, Slc25a1 rna, Pycrl rna, Tmprss3 rna, Gm6460 rna, Draxin rna, Tnxb rna, Fus rna, Rangap1 rna, Stk17b rna, Gtpbp6 rna, Fgfr4 rna, Miox rna, 2310061C15Rik rna, Tnrc6c rna, Nlrc5 rna, Epn1 rna, Dlst rna, Neu1 rna, Asb13 rna, Rere rna, Luc7l2 rna, Srsf1 rna, Ccnc rna, Ebf4 rna, Chd4 rna, Mknk2 rna, Hadh rna, Scarf2 rna, 2310036O22Rik rna, Acsf2 rna, Cxcr4 rna, Ddi2 rna, Mtch2 rna, Zfp692 rna, Ifngr2 rna, March6 rna, Rundc3a rna, Snhg3 rna, Kpna2 rna, Sox15 rna, BC005537 rna, Hdac10 rna, Pcsk7 rna, Npm3 rna, Pfkl rna, Gabarap rna, Serpina10 rna, Ddx51 rna, Sdk2 rna, Csnk1g2 rna, Pi4ka rna, Rnf115 rna, Sumo3 rna, Gnpat rna, Masp2 rna, Tbrg4 rna, Vamp2 rna, Sdf2l1 rna, Alg9 rna, Cth rna, Parvg rna, Tssk5 rna, Sh3rf1 rna, Zranb2 rna, Sec24c rna, Recql5 rna, Psmd6 rna, Parl rna, Rsl24d1 rna, Rnf5 rna, Mdn1 rna, Rab4b rna, Rexo1 rna, Thumpd3 rna, Atp13a2 rna, Pou2af1 rna, Timm23 rna, Chd3 rna, Tmbim6 rna, Ifrd2 rna, Srsf5 rna, Gnas rna, Smg5 rna, Hnrnpab rna, Mal rna, Pex19 rna, Srpr rna, Rnf4 rna, Olfr1163 rna, Traf2 rna, Bap1 rna, Aspa rna, Shisa5 rna, Acaca rna, Ddx50 rna, Olfr684 rna, Rbx1 rna, Coq6 rna, Dtnb rna, Eif4g1 rna, Morc2a rna, Opn5 rna, Anapc2 rna, Lrrc33 rna, Rabggtb rna, Pdia6 rna, Tcf3 rna, Glt8d1 rna, Wdr61 rna, Inhbb rna, Adnp2 rna, Ilf3 rna, Ubp1 rna, Ranbp3 rna, R3hdm1 rna, Mcm7 rna, Xrn2 rna, Hiat1 rna, Mcm4 rna, Pa2g4 rna, P2rx4 rna, Dand5 rna, Slc29a1 rna, Elovl1 rna, Ccna2 rna, Rbm38 rna, Dtymk rna, Appbp2 rna, ORF61 rna, Mef2d rna, Mkrn1 rna, Tkt rna, Ddx49 rna, Dgkz rna, Amy1 rna, Nat10 rna, Ankzf1 rna, Cabin1 rna, Ptp4a2 rna, Lactb2 rna, Pml rna, Imp3 rna, Polr2d rna, Bst2 rna, Emd rna, 2010204K13Rik rna, D4Wsu53e rna, Lrrc71 rna, Rcl1 rna, Arhgap23 rna, Ahcy rna, Bhlhe40 rna, Cyb5r1 rna, Bag3 rna, Ivns1abp rna, Lphn1 rna, Ak2 rna, Spcs3 rna, Tug1 rna, Nedd8 rna, B4galt1 rna, Pitpnm2 rna, 2410001C21Rik rna, Actc1 rna, Rasal1 rna, Rnf123 rna, TDPOZ1 rna, 1300001I01Rik rna, Xrcc6bp1 rna, Rer1 rna, Cyb5b rna, Pcnp rna, Stmn1 rna, Nup62 rna, Gna11 rna, Ncapd2 rna, Dpp7 rna, Vipas39 rna, Arfgap1 rna, Cd72 rna, Mll2 rna, Klhdc2 rna, Mll3 rna, Rmnd1 rna, 2810008D09Rik rna, Wdr77 rna, Slc35c2 rna, Tlk2 rna, Pdcd6 rna, Irf3 rna, Rgl2 rna, Rrnad1 rna, Clk1 rna, BC005624 rna, Zcchc17 rna, Fermt3 rna, Dync1li1 rna, Ing4 rna, Ace rna, Mettl22 rna, Tef rna, Dnaja3 rna, Pafah1b3 rna, Pdcd11 rna, Atp2a1 rna, Sall1 rna, Ctsa rna, Atg4d rna, Rbm6 rna, Slc25a12 rna, Psmb7 rna, Dctn2 rna, Ino80 rna, Chtop rna, Fbxl3 rna, Bmi1 rna, Csnk1d rna, Arl1 rna, Clcn4-2 rna, Tuba3a rna, Oxct1 rna, Trim25 rna, Tbc1d23 rna, Pnp rna, Mbtd1 rna, Trim11 rna, Akt3 rna, Kif1c rna, Prpsap1 rna, Smap2 rna, Larp1 rna, Olfr456 rna, Supt4h1 rna, Spata2 rna, Uhrf1bp1l rna, Sae1 rna). rna immunoprecipitation, B cell, spleen, PMID 23553835
Mef2d interacts with Il10 (physical association; Il10 dna). chromatin immunoprecipitation assay, microglial cell, brain, PMID 25890150